MNXR174876: ATP phosphohydrolase (disaccharide-importing)

Reaction: H(+) (MNXM1) [side 1] + ADP (MNXM40333) [side 1] + melibionic acid (MNXM61339) [side 1] + phosphate (MNXM9) [side 1] = ATP (MNXM3) [side 1] + melibionic acid (MNXM61339) [side 2] + H2O (WATER) [side 1]
Mass and charge balanced. Transport between compartments.
EC numbers: 3.6.3.18 (Transferred entry: 7.5.2.2)

The same reaction in each source database:
- ModelSEED rxn18557 (ATP phosphohydrolase (disaccharide-importing); 3.6.3.18-RXN.ce.metaexp.CPD-3801_CPD-3801; oligosaccharide-transporting ATPase): H2O [inside] + ATP [inside] + 6-O-alpha-D-galactopyranosyl-D-gluconic acid [outside] = ADP [inside] + Phosphate [inside] + H+ [inside] + 6-O-alpha-D-galactopyranosyl-D-gluconic acid [inside]
